Gene expression is associated with virulence in murine macrophages infected with Leptospira spp
Gene expression is associated with virulence in murine macrophages infected with Leptospira spp. Erivelto Corrêa de Araújo Junior, et al. PLoS One. 2019;14(12):e0225272. PMC6892507, F5

Red and green indicate upregulated and down-regulated genes, respectively, compared to control group, and belongs to datasets of DEGs virulent vs. control assays. Color intensity corresponds to the degree of up or downregulation (fold-change). White represents the known genes of the pathway without identification in the transcriptomic analysis. Panel A) Canonical signaling pathway of Apoptosis of in vitro macrophages. Panel B) Canonical signaling of ATM of in vitro macrophages. Panel C) Canonical signaling pathway of Cell Cycle: G2 / M DNA Damage Checkpoint Regulation of in vitro macrophages.

Possible Homo sapiens genes, matched automatically to the figure's text: TRA, ENDOG, ATM
